MNXR205909: reaction in the MetaNetX namespace

Reaction: 1-Eicosenoylglycerophosphocholine (Delta 11) ,Sn1-Lpc (20:1) + cholesterol ester = Phosphatidylcholine + cholesterol
Not balanced or not checked.
Compounds:
- 1-Eicosenoylglycerophosphocholine (Delta 11) ,Sn1-Lpc (20:1) (MNXM1560707; vmhM:pcholn201_hs), C28H57NO7P, charge 1, SMILES CCCCCCCCC=CCCCCCCCCCC(=O)OCC(O)COP(=O)(O)OCC[N+](C)(C)C
- cholesterol ester (MNXM1564118; vmhM:xolest2_hs), C28H45O2*, charge 0, SMILES [*]C(=O)O[C@H]1CC[C@@]2(C)C(=CC[C@H]3[C@@H]4CC[C@H]([C@H](C)CCCC(C)C)[C@@]4(C)CC[C@@H]32)C1
- Phosphatidylcholine (MNXM1564056; vmhM:pchol_hs), C10H18NO8P*2, charge 0, SMILES [*]C(=O)OCC(COP(=O)([O-])OCC[N+](C)(C)C)OC([*])=O
- cholesterol (MNXM726122; chebi:16113), C27H46O, charge 0, SMILES CC(C)CCC[C@@H](C)[C@H]1CC[C@H]2[C@@H]3CC=C4C[C@@H](O)CC[C@]4(C)[C@H]3CC[C@]12C

The same reaction in each source database:
- VMH LCAT33e: cholesterol + Phosphatidylcholine => cholesterol ester + 1-Eicosenoylglycerophosphocholine (Delta 11) ,Sn1-Lpc (20:1)
